# COQ3, coenzyme Q3 methyltransferase (Homo sapiens)

Lipid-related gene in the LIPID MAPS Proteome Database (LMP002529). Gene ID 51805. UniProt Q9NZJ6.

Synonyms: DHHBMT; DHHBMTASE; UG0215E05; bA9819.1
Alternate names: hexaprenyldihydroxybenzoate methyltransferase, mitochondrial; DHHB-MT; DHHB-MTase; DHHB methyltransferase; methyltransferase COQ3; 2-polyprenyl-6-hydroxyphenol methylase; 2-polyprenyl-6-hydroxyphenyl methylase; coenzyme Q3 homolog, methyltransferase; 3-demethylubiquinone-10 3-methyltransferase; dihydroxyhexaprenylbenzoate methyltransferase; polyprenyldihydroxybenzoate methyltransferase; 3,4-dihydroxy-5-hexaprenylbenzoate methyltransferase
Map Location: 6q16.2
EC Number: 2.1.1.114
Summary: Ubiquinone, also known as coenzyme Q, or Q, is a critical component of the electron transport pathways of both eukaryotes and prokaryotes (Jonassen and Clarke, 2000 [PubMed 10777520]). This lipid consists of a hydrophobic isoprenoid tail and a quinone head group. The tail varies in length depending on the organism, but its purpose is to anchor coenzyme Q to the membrane. The quinone head group is responsible for the activity of coenzyme Q in the respiratory chain. The S. cerevisiae COQ3 gene encodes an O-methyltransferase required for 2 steps in the biosynthetic pathway of coenzyme Q. This enzyme methylates an early coenzyme Q intermediate, 3,4-dihydroxy-5-polyprenylbenzoic acid, as well as the final intermediate in the pathway, converting demethyl-ubiquinone to coenzyme Q. The COQ3 gene product is also capable of methylating the distinct prokaryotic early intermediate 2-hydroxy-6-polyprenyl phenol.[supplied by OMIM, Mar 2008]
Catalytic Activity: S-adenosyl-L-methionine + 3,4-dihydroxy-5-all- trans-polyprenylbenzoate = S-adenosyl-L-homocysteine + 3-methoxy- 4-hydroxy-5-all-trans-polyprenylbenzoate.
Catalytic Activity: S-adenosyl-L-methionine + 3-(all-trans- polyprenyl)benzene-1,2-diol = S-adenosyl-L-homocysteine + 2- methoxy-6-(all-trans-polyprenyl)phenol.
Catalytic Activity: S-adenosyl-L-methionine + 3- demethylubiquinone-n = S-adenosyl-L-homocysteine + ubiquinone-n.
Pathway: Cofactor biosynthesis; ubiquinone biosynthesis.
Similarity: Belongs to the methyltransferase superfamily. UbiG/COQ3 family.
Subcellular Location: Mitochondrion matrix .
KEGG pathways: Metabolic pathways; Ubiquinone and other terpenoid-quinone biosynthesis
Reactome pathways: Ubiquinol biosynthesis
GO function: 2-polyprenyl-6-methoxy-1,4-benzoquinone methyltransferase activity (IEA); 3-demethylubiquinone-9 3-O-methyltransferase activity (IEA); hexaprenyldihydroxybenzoate methyltransferase activity (IEA); O-methyltransferase activity (IGI)
GO process: glycerol metabolic process (IGI); small molecule metabolic process (TAS); ubiquinone biosynthetic process (IGI)
GO component: mitochondrial matrix (TAS); mitochondrion (IDA)
Domains: Methyltransferase type 11; S-adenosyl-L-methionine-dependent methyltransferase; Ubiquinone biosynthesis O-methyltransferase